Glycan: (Gal)3 (GlcNAc)5 (LFuc)1 (Man)3 (Neu5Ac)3
KEGG glycan G04437

[Properties]
Mass: 3026.8
Composition: (Gal)3 (GlcNAc)5 (LFuc)1 (Man)3 (Neu5Ac)3

[Cross-references]
CCSD
GlyTouCan: G13495RN
JCGGDB: JCGG-STR010951
